Alpha-Ketoglutarate Improves Meiotic Maturation of Porcine Oocytes and Promotes the Development of PA Embryos, Potentially by Reducing Oxidative Stress through the Nrf2 Pathway
α-Ketoglutarate Improves Meiotic Maturation of Porcine Oocytes and Promotes the Development of PA Embryos, Potentially by Reducing Oxidative Stress through the Nrf2 Pathway. Qiang Chen, et al. Oxid Med Cell Longev. 2022;2022:7113793. PMC8885182, F10

Proposed mechanism of the effect of α-KG supplementation during IVM on the developmental competence of pig embryos. α-KG can reduce oxidative stress and apoptosis and improve mitochondrial function in oocytes. The high quality and hatching rate of embryos developed from α-KG-treated oocytes could be accredited to the regulation of Nrf2/ARE signaling.

Possible Homo sapiens genes, matched automatically to the figure's text: SOD1, SOD2, SOD3, CAT, CRAT, GLYAT, GPX4, GABPA, NFE2L2
